ICOSLG: pathway-derived functional interactions
Reactome functional interaction network. Organism: Homo sapiens.

ICOSLG acts on [activation] PIK3CD, PIK3CG, PIK3R1, PIK3R5, PIK3R6.
ICOSLG is functionally linked, without direction, to [same complex, same reaction, shared input] ICOS.